Biosynthesis of carnobacteriocin XY in Carnobacterium maltaromaticum

Organism: Carnobacterium maltaromaticum (NCBI taxon 2751)
Biosynthetic class: ribosomal, RiPP
Locus: L47121.1, positions 1776-9525. Evidence linking the locus to the compound: Enzymatic assays
Annotation: completeness unknown, quality questionable.

Compounds
- carnobacteriocin XY

Genes, in cluster order
- AAB81302.1 (48 aa, - strand): bacteriocin
- AAB81303.1 (51 aa, - strand): bacteriocin
- AAB81304.1 (41 aa, + strand): bacteriocin
- cbnK (AAB81305.1; 442 aa, + strand): histidine protein kinase
- cbnR (AAB81306.1; 245 aa, + strand): response regulator
- cbnT (AAB81307.1; 716 aa, + strand): ATP-dependent translocator. predicted role: biosynthetic; domains Peptidase_C39, TIGR01193
- cbnD (AAB81308.1; 455 aa, + strand): accessory protein
- AAB81309.1 (109 aa, + strand)
- cbnB2 (AAB81310.1; 66 aa, + strand): carnobacteriocin B2. predicted role: biosynthetic; domains Bacteriocin_II

References: PMID 28391617, doi:10.1002/1873-3468.12648